Organisms with evidence: Allium cepa, Aquifex aeolicus, Homo sapiens, Pisum sativum, Arabidopsis thaliana
Source: PlantCyc 17.0

Reactions in order:
1. ATP + UTP + L-glutamine + H2O => 2 H+ + ADP + phosphate + CTP + L-glutamate (EC 6.3.4.2)
   no enzyme is linked to this step in the database
2. H2O + CTP => H+ + phosphate + CDP (EC 3.6.1.15)
   enzyme: NTPase [Pisum sativum], gene not recorded; inhibited by pyrophosphate (noncompetitive), ADP (competitive), sodium fluoride, vanadate. Note: An nucleoside-triphosphatase (NTPase) was partially purified from pea chloroplast inner membrane. In addition to ATP, the enzyme also hydrolyzed CTP and GTP. UTP was not tested as a substrate. The partially purified enzyme had no ADPase or pyrophosphatase activity. ADP was a competitive inhibitor, whereas PPi was a non-competitive inhibitor. The enzyme activity required either Mg2+ or Mn2+.
3. CDP + H2O => phosphate + CMP + H+ (EC 3.6.1.6)
   enzyme: NDPase [Allium cepa], gene not recorded. Note: An NDPase was isolated from onion root tip. The NDPase activity required Mg2+, Mn2+ or Ca2+. Among the tested nucleoside diphosphates, UDP was hydrolyzed at the greatest rate, with the rate of hydrolysis of GDP and IDP being 85% and 70% that of UDP. CDP, ADP and TDP were hydrolyzed at a much lower rate.
4. CMP + H2O => cytidine + phosphate (EC 3.1.3.91, 3.1.3.5)
   no enzyme is linked to this step in the database
5. H2O + UTP => H+ + phosphate + UDP (EC 3.6.1.15)
   no enzyme is linked to this step in the database
6. UDP + H2O => phosphate + UMP + H+ (EC 3.6.1.6)
   enzyme: UDPase [Pisum sativum], gene not recorded
   enzyme: NDPase [Allium cepa], gene not recorded; inhibited by potassium chloride. Note: An NDPase was isolated from onion root tip. The NDPase activity required Mg2+, Mn2+ or Ca2+. Among the tested nucleoside diphosphates, UDP was hydrolyzed at the greatest rate, with the rate of hydrolysis of GDP and IDP being 85% and 70% that of UDP. CDP, ADP and TDP were hydrolyzed at a much lower rate.
7. UMP + H2O => uridine + phosphate (EC 3.1.3.5)
   no enzyme is linked to this step in the database

This is the pathway UTP and CTP dephosphorylation I

Identifier: PWY-7185
Pathway class: UTP and CTP Dephosphorylation
Linked pathways: uridine -> pyrimidine ribonucleosides salvage II; cytidine -> pyrimidine ribonucleosides salvage II
Expected taxonomic range: Archaea; Eukaryota; Bacteria
References: PMID 16669783

Summary:
General Background The de novo pathway of pyrimidine nucleotide synthesis produces only the uridine ribonucleotide UMP. All other ribo- and deoxyribonucleotides have to be derived from that nucleotide. Neither UMP nor UDP can be directly converted to CMP or CDP, respectively. The only uridine-based nucleotide that can be converted to a cytidine-based nucleotide is the triphosphate form UTP. Thus the conversion of uridine-based nucleotides to cytidine-based nucleotides involves the phosphorylation of the de novo-synthesized UMP to UTP and its conversion to CTP (see UTP and CTP de novo biosynthesis). Since the mono- and diphosphate forms are essential for protein and lipid glycosylation reactions (for example, in compounds such as CDP-glycerol and CMP-3-deoxy-β-D-manno-octulosonate), nucleotide triphosphates need to be dephosphorylated to the mono- and diphosphate forms. There are many enzymes that catalyze phosphorylation, dephosphorylation, and amination of pyrimidine nucleotides, and these enzymes are often restricted to specific taxonomic groups. Thus, several pathway variants exist in MetaCyc to describe these transformations. About This Pathway This pathway is predicted to occur only in eukaryotes and thermophilic bacteria and archaea, since one of its key enzymes, EC 3.6.1.15, nucleoside-triphosphatase, is not present in mesophilic bacteria (note that in this pathway display, the reactions of this enzyme are actually labeled as [EC 3.6.1.5]). This enzyme removes the terminal phosphate group from nucleoside triphosphates, generating the corresponding diphophates. Even though the enzymes EC 6.3.4.2, CTP synthase (glutamine hydrolysing), CTP synthase, and EC 3.1.3.5, 5′-nucleotidase, 5′-nucleotidase, have not been studied in plants at this time, they are predicted to function in them [PMID 16669783].
